MLC2 (SGD:S000006392)
GO-CAM causal activity model. Organism: Saccharomyces cerevisiae S288C.

Annotated activities:
- MLC2 acts in mitotic actomyosin contractile ring contraction [PMID 19109423]
- MLC2 has myosin II heavy chain binding; input MYO1 [PMID 15210731]
- MLC2 has protein binding; input MYO1 [PMID 15210731]
Other statements:
- MLC2 (located in cellular bud neck contractile ring) [PMID 15210731]
- MLC2 (located in incipient cellular bud site) [PMID 15210731]
- MLC2 (part of myosin II complex) [PMID 15210731]